CHSY1 (Homo sapiens): relations recorded in Recon X
These relations were computed from reaction records, so a cited paper may support only one of the underlying steps.

CHSY1 catalyses a step that follows the step catalysed by CHPF2 [PMID 11514575, 11788602, 12145278, 12163485, 12446672, 12512856 and 3 more]; CHST11 [PMID 1147079, 10722746, 10781601, 11056388, 11514575, 12080076 and 6 more]; CHST12 [PMID 1147079, 10722746, 10781601, 11056388, 11514575, 12080076 and 6 more]; CHST13 [PMID 1147079, 10722746, 10781601, 11056388, 11514575, 12080076 and 6 more]; CHST14 [PMID 1147079, 10722746, 10781601, 11056388, 11514575, 12080076 and 6 more]; CHST3 [PMID 8991509, 9714738, 9883891, 10781596, 10913333, 10956661 and 6 more]; CHST7 [PMID 8991509, 9714738, 9883891, 10781596, 10913333, 10956661 and 6 more]; CHSY3 [PMID 11514575, 11788602, 12145278, 12163485, 12446672, 12512856 and 3 more]; SLC35D2 [PMID 11514575, 11788602, 12163485, 12446672, 12512856, 12716890 and 4 more]; UST [PMID 10187838, 11514575, 12145278, 12512856, 12716890, 12761225 and 1 more].
CHSY1 catalyses a step that precedes the step catalysed by CHST11 [PMID 1147079, 10722746, 10781601, 11056388, 11514575, 11788602 and 8 more]; CHST12 [PMID 1147079, 10722746, 10781601, 11056388, 11514575, 11788602 and 8 more]; CHST13 [PMID 1147079, 10722746, 10781601, 11056388, 11514575, 11788602 and 8 more]; CHST14 [PMID 1147079, 10722746, 10781601, 11056388, 11514575, 11788602 and 8 more]; CHST3 [PMID 8991509, 9714738, 9883891, 10781596, 10913333, 10956661 and 8 more]; CHST7 [PMID 8991509, 9714738, 9883891, 10781596, 10913333, 10956661 and 8 more]; CHSY3 [PMID 11514575, 11788602, 12145278, 12163485, 12446672, 12512856 and 3 more]; CSGALNACT1 [PMID 11514575, 11788602, 12145278, 12163485, 12446672, 12512856 and 3 more]; CSGALNACT2 [PMID 11514575, 11788602, 12145278, 12163485, 12446672, 12512856 and 3 more]; ENTPD4 [PMID 9556635, 10393803, 10858452, 11514575, 11788602, 12145278 and 6 more].
CHSY1 controls consumption of UDP-N-acetyl-alpha-D-glucosamine(2-) [PMID 11514575, 11788602, 12163485, 12446672, 12512856, 12716890 and 2 more]; UDP-alpha-D-glucuronate(3-) [PMID 9823490, 11514575, 12145278, 12512856, 12716890, 12761225 and 4 more]; chondroitin sulfate E (GalNAc4,6diS-GlcA), precursor 3 [PMID 11514575, 11788602, 12163485, 12446672, 12512856, 12716890 and 2 more].
CHSY1 controls production of UDP(3-) [PMID 11514575, 11788602, 12145278, 12163485, 12446672, 12512856 and 6 more]; chondroitin sulfate E (GalNAc4,6diS-GlcA), precursor 3 [PMID 11514575, 12145278, 12512856, 12716890, 12761225, 12907687].
CHSY1 is in a complex with CHPF.